Candidate Homo sapiens genes, from OCR of the figure and alias matching: FHL1, FHL2, NBR1, SQSTM1

Caption: The striated sarcomere structure and TTN-mediated signaling pathway. The upper schematic structure shows the layout of the sarcomere and the domains of TTN. The lower scheme shows the hypertrophic signaling pathways through TTN binding partners at the Z-band, I-band, and M-band. MLP, muscle LIM protein; NFAT, nuclear factor of activated T-cells; FHL1/2, four-and-a-half LIM domain protein 1/2; Raf, rapidly accelerated fibrosarcoma protein; MEK 1/2, mitogen-activated protein kinase kinase 1; ERK 1/2, extracellular signal-regulated kinase; Nbr1, neighbor-of-BRCA1-gene-1; p62, nucleoporin p62; QSTM1, sequestosome 1
Paper: RBM20, a potential target for treatment of cardiomyopathy via titin isoform switching. Wei Guo, et al. Biophys Rev. 2018 Feb;10(1):15-25. PMC5803173, Fig. 1
Pathway figure: Striated sarcomere structure and TTN-mediated signaling pathway
